Organism: Pseudomonas aeruginosa PAO1
Location: Cytoplasmic
General function: regulation of transcription, DNA-templated
Specific function: sequence-specific DNA binding transcription factor activity

Protein: probable transcriptional regulator (PA0056)